# CatSpermasome complex, gamma subunit variant 2
Organism: Mus musculus
Complex Portal accession: CPX-9078
Also called: CatSper complex; Cation channel sperm-associated complex; Cation channel of sperm complex
Assembly: Heterotridecamer

Sperm-specific cation channel, CatSper mediated Ca2+ signalling initiates the tyrosine phosphorylation cascade thereby controlling sperm motility. Also plays a central role in sperm chemotaxis, and mediates the Ca2+ influx induced by the steroid sex hormone progesterone in human sperm. This complex contains a variant gamma 2 subunit (CatSperg2, C6KI89), and though CatSperg1 exists, (E9Q355) the protein has not been identified in the mouse CatSper complex and its expression is not restricted to the testis.

Properties: Complex contains the largest number of subunits of any known ion channel with CatSper1-4 conforming to the canonical domain-swapped voltage-gated ion channel fold in a counterclockwise direction, while the auxiliary subunits CatSper-beta, gamma 2 variant (C6KI89), delta and epsilon exist in a pavilion-like structure that stabilizes the entire complex through interactions with CatSper4, 1, 3 and 2 respectively.

Gene Ontology: transmembrane transporter activity (GO:0022857); CatSper complex (GO:0036128); spermatogenesis (GO:0007283); flagellated sperm motility (GO:0030317); sperm capacitation (GO:0048240); sperm principal piece (GO:0097228)

Components:
Catsperq (Cation channel sperm-associated auxiliary subunit theta, UniProt A0A2R8VHF7), 1 copy
Catsper2 (Cation channel sperm-associated protein 2, UniProt A2ARP9), 1 copy
Catsperb (Cation channel sperm-associated auxiliary subunit beta, UniProt A2RTF1), 1 copy
Catsperg2 (Cation channel sperm-associated auxiliary subunit gamma 2, UniProt C6KI89), 1 copy
Catsperh (Cation channel sperm-associated auxiliary subunit eta, UniProt D3Z338), 1 copy
Catsperd (Cation channel sperm-associated auxiliary subunit delta, UniProt E9Q9F6), 1 copy
Catspere1 (Cation channel sperm-associated auxiliary subunit epsilon, UniProt P0DP43), 1 copy
Catsper3 (Cation channel sperm-associated protein 3, UniProt Q80W99), 1 copy
Catsper4 (Cation channel sperm-associated protein 4, UniProt Q8BVN3), 1 copy
Slco6c1 (Solute carrier organic anion transporter family member 6C1, UniProt Q8C0X7), 1 copy
Catsper1 (Cation channel sperm-associated protein 1, UniProt Q91ZR5), 1 copy
Catsperz (Cation channel sperm-associated auxiliary subunit zeta, UniProt Q9CQP8), 1 copy
Efcab9 (EF-hand calcium-binding domain-containing protein 9, UniProt Q9DAM2), 1 copy

Disease: Mutations in CatSper1 are implicated in non-syndromic male infertility due to sperm motility disorder [EFO:0700067], a rare, genetic, non-syndromic male infertility disorder characterized by infertility due to sperm with defects in their cilia/flagella structure, leading to absent motility or reduced forward motility in fresh ejaculate. Reduced semen volume, oligospermia and an increased number of abnormally structured spermatozoa is often present.
PDB structures: 7EEB
EMDB maps: EMD-31076
Evidence: biological system reconstruction evidence based on inference from background scientific knowledge used in manual assertion (ECO:0005547)
References: PMID 30239785, PMID 19516020, PMID 34225353, PMID 35715406